mllt10 (ZFIN:ZDB-GENE-041114-176)
GO-CAM causal activity model. Organism: Danio rerio.

Annotated activities:
- mllt10 acts causally upstream of or within intestinal epithelial structure maintenance [mutant phenotype: PMID 21103407]